4-oxo-4-(pyridin-3-yl)butanal:NADP+ oxidoreductase
KEGG reaction R10105

[Equation]
4-Oxo-1-(3-pyridyl)-1-butanone + NADP+ + H2O <=> 3-Succinoylpyridine + NADPH + H+

[Compounds]
- H2O (C00001, H2O)
- NADPH (C00005, C21H30N7O17P3)
- NADP+ (C00006, C21H29N7O17P3)
- H+ (C00080, H)
- 4-Oxo-1-(3-pyridyl)-1-butanone (C19567, C9H9NO2)
- 3-Succinoylpyridine (C19569, C9H9NO3)

[Substrate-product pairs]
- NADPH / NADP+ (RC00001)
- 4-Oxo-1-(3-pyridyl)-1-butanone / 3-Succinoylpyridine (RC00080)

[Pathways]
- Nicotinate and nicotinamide metabolism (map00760)
- Metabolism of xenobiotics by cytochrome P450 (map00980)
- Metabolic pathways (map01100)
- Microbial metabolism in diverse environments (map01120)

[Modules]
- Nicotine degradation, pyrrolidine pathway, nicotine => succinate semialdehyde (M00811)

[Enzymes]
- 3-succinoylsemialdehyde-pyridine dehydrogenase (EC 1.2.1.83)

[Orthologs]
- 3-succinoylsemialdehyde-pyridine dehydrogenase (sap, K19700)

[Cross-references]
- RHEA: 34218
